# butyryl-CoA dehydrogenase
KEGG ortholog K00248
Symbol: ACADS, bcd
EC: 1.3.8.1

## Reactions catalysed
Butanoyl-CoA + FAD <=> FADH2 + Crotonoyl-CoA (R01175)
Short-chain acyl-CoA + Electron-transferring flavoprotein <=> Short-chain trans-2,3-dehydroacyl-CoA + Reduced electron-transferring flavoprotein (R01178)
2-Methylpropanoyl-CoA + Acceptor <=> 2-Methylprop-2-enoyl-CoA + Reduced acceptor (R02661)
(S)-2-Methylbutanoyl-CoA + Acceptor <=> 2-Methylbut-2-enoyl-CoA + Reduced acceptor (R03172)
Electron-transferring flavoprotein + Propanoyl-CoA <=> Reduced electron-transferring flavoprotein + Propenoyl-CoA (R04432)
Hexanoyl-CoA + FAD <=> trans-Hex-2-enoyl-CoA + FADH2 (R04751)

## Pathways
Fatty acid degradation (map00071)
Valine, leucine and isoleucine degradation (map00280)
beta-Alanine metabolism (map00410)
Propanoate metabolism (map00640)
Butanoate metabolism (map00650)
Metabolic pathways (map01100)
Biosynthesis of secondary metabolites (map01110)
Microbial metabolism in diverse environments (map01120)
Carbon metabolism (map01200)
Fatty acid metabolism (map01212)

## Modules
Malonate semialdehyde pathway, propanoyl-CoA => acetyl-CoA (M00013)

## Diseases
Disorders of mitochondrial fatty-acid oxidation (H00525)
SCAD deficiency (H01980)

## Functional classification
Enzymes > 1. Oxidoreductases > 1.3  Acting on the CH-CH group of donors > 1.3.8  With a flavin as acceptor > 1.3.8.1  short-chain acyl-CoA dehydrogenase

## Genes in model organisms
Homo sapiens (human): ACADS
Mus musculus (house mouse): Acads
Drosophila melanogaster (fruit fly): Arc42, CG4860
Bacillus subtilis subsp. subtilis 168: acdA
Rattus norvegicus (rat): Acads
Danio rerio (zebrafish): acads
Pseudomonas aeruginosa PAO1: PA2552

## Cross-references
COG: COG1960
GO: 0004085

## References
Ikeda Y et al. Purification and characterization of short-chain, medium-chain, and long-chain acyl-CoA dehydrogenases from rat liver mitochondria. Isolation of the holo- and apoenzymes and conversion of the apoenzyme to the holoenzyme. J Biol Chem 260:1311-25 (1985) PMID:3968063
Matsubara Y et al. Molecular cloning and nucleotide sequence of cDNAs encoding the precursors of rat long chain acyl-coenzyme A, short chain acyl-coenzyme A, and isovaleryl-coenzyme A dehydrogenases. Sequence homology of four enzymes of the acyl-CoA dehydrogenase family. J Biol Chem 264:16321-31 (1989) PMID:2777793
